Organism: Homo sapiens
Source: PhosphoSitePlus regulatory sites

Modified sites with a known effect (1):
- S122 phosphorylation: DTAEKAKsHLEVPLE | function: protein stabilization | PMID 23894443

Protein: CCDC124 (coiled-coil domain containing 124)
Protein type: Cell cycle regulation
UniProt: Q96CT7
